# SMC5-SMC6 SUMO ligase complex
Organism: Schizosaccharomyces pombe 972h-
Complex Portal accession: CPX-25736

SUMO ligase complex with a role in homologous recombination (HR) and replication. Required for chromosome segregation at repetitive sequences. Localizes to repetitive elements such as the rDNA and telomeres where is is thought to promote and resolve HR-dependent intermediates using ATP-hydrolysis to symmetrically reel DNA into loops.

Properties: nse1 and nse3 bind to nse4 to form a heterotrimer, which in turn interacts with the ATPase head domain generated by the N- and C-termini of smc5 and smc6. nse3 is a MAGE (melanoma-associated antigen gene) domain containing protein that is important for loading the complex onto chromatin. nse5 and nse6 form an obligate heterodimer which is believed to promote loading of the smc5-smc6 complex onto chromatin. nse5-nse6 is non-essential in fission yeast

Gene Ontology: Smc5-Smc6 complex (GO:0030915); double-strand break repair via homologous recombination (GO:0000724); SUMO transferase activity (GO:0019789); regulation of telomere maintenance (GO:0032204); chromosome, telomeric region (GO:0000781); chromatin looping (GO:0140588)

Components:
1. smc5 (Structural maintenance of chromosomes protein 5, UniProt O13710)
2. smc6 (Structural maintenance of chromosomes protein 6, UniProt P53692)
3. nse2 (E3 SUMO-protein ligase nse2, UniProt Q4PIR3)
4. nse1 (Non-structural maintenance of chromosomes element 1, UniProt Q53EK2)
5. nse4 (Non-structural maintenance of chromosome element 4, UniProt Q6BDR8)
6. nse3 (Non-structural maintenance of chromosome element 3, UniProt Q9Y7U4)

EC: 2.3.2.27
PDB structures: 5MG8
Evidence: physical interaction evidence used in manual assertion (ECO:0000353); intact:EBI-1150415
References: PMID 33849072, PMID 30600397, PMID 16478984